mitochondrial proton-transporting ATP synthase complex assembly (Dmel)
GO-CAM causal activity model. Organism: Drosophila melanogaster.

Activities in causal order:
1. activity of CG34117 [no data found: GO_REF:0000015]
   occurs in: mitochondrial matrix [GO_REF:0000024]
   part of: mitochondrial proton-transporting ATP synthase complex assembly [GO_REF:0000024]
   is constitutively upstream of step 3 (CG10340 protein-containing complex stabilizing activity); step 2 (l(2)k14505 protein folding chaperone)

2. protein folding chaperone, enabled by l(2)k14505 [sequence similarity: GO_REF:0000024]
   input: blw
   occurs in: mitochondrial matrix [GO_REF:0000024]
   part of: mitochondrial proton-transporting ATP synthase complex assembly [GO_REF:0000024]
   is constitutively upstream of step 4 (Tmem70 activity)

3. protein-containing complex stabilizing activity, enabled by CG10340 [biological aspect of ancestor: GO_REF:0000033]
   input: ATPsynbeta
   occurs in: mitochondrial matrix [GO_REF:0000024]
   part of: mitochondrial proton-transporting ATP synthase complex assembly [GO_REF:0000024]
   is constitutively upstream of step 4 (Tmem70 activity)

4. activity of Tmem70
   occurs in: mitochondrial inner membrane [GO_REF:0000111]
   part of: mitochondrial proton-transporting ATP synthase complex assembly [GO_REF:0000024]
   is constitutively upstream of step 6 (proton-transporting ATP synthase complex proton-transporting ATP synthase activity, rotational mechanism)

5. metalloendopeptidase activity, enabled by CG5131 [evidence: GO_REF:0000002]
   input: mt:ATPase6 [GO_REF:0000002]
   occurs in: mitochondrial intermembrane space [GO_REF:0000024]
   part of: mitochondrial proton-transporting ATP synthase complex assembly [GO_REF:0000024]
   is constitutively upstream of step 6 (proton-transporting ATP synthase complex proton-transporting ATP synthase activity, rotational mechanism) [evidence: GO_REF:0000002]

6. proton-transporting ATP synthase activity, rotational mechanism, enabled by proton-transporting ATP synthase complex [author statement supported by traceable reference: PMID 15693940]
   occurs in: mitochondrial inner membrane [PMID 15693940]
   part of: proton motive force-driven mitochondrial ATP synthesis (part of oxidative phosphorylation) [PMID 15693940]

Gene products: ATPsynbeta, CG10340, CG34117, CG5131, Tmem70, blw, l(2)k14505, mt:ATPase6